Gcat (MGI:MGI:1349389)
Organism: Mus musculus
Type: Gene Ontology causal activity model

Annotated activities:
- Gcat has no recorded molecular function [no data found: GO_REF:0000015]
- Gcat has no recorded biological process [no data found: GO_REF:0000015]
Other statements:
- Gcat (located in mitochondrial inner membrane) [high throughput direct assay: PMID 12865426]
- Gcat (located in mitochondrion (part of brain)) [high throughput direct assay: PMID 14651853]
- Gcat (located in mitochondrion (part of heart)) [high throughput direct assay: PMID 14651853]
- Gcat (located in mitochondrion (part of liver)) [high throughput direct assay: PMID 14651853]
- Gcat (located in mitochondrion (part of metanephros)) [high throughput direct assay: PMID 14651853]
- Gcat (located in mitochondrion) [high throughput direct assay: PMID 18614015]